Schematic representation of the proposed CRF-mediated ERK1/2/Akt signaling mechanism in CRF1R transfected COS-7 cells
CRF1 Receptor Signaling via the ERK1/2-MAP and Akt Kinase Cascades: Roles of Src, EGF Receptor, and PI3-Kinase Mechanisms. G. Karina Parra-Mercado, et al. Front Endocrinol (Lausanne). 2019;10:869. PMC6921279, F11

Schematic representation of the proposed CRF-mediated ERK1/2/Akt signaling mechanism in CRF1R transfected COS-7 cells. When COS-7 cells are stimulated with CRF, the overexpressed CRF1R leads to activation of Gi protein and the subsequent dissociation of αi-GTP and βγ. Gβγ subunit is able to activate Src, which plays a central role in the activation of EGFR, through the formation of a protein complex that contains CRF1R, EGFR, and Src. PI3K, independently of Akt, is involved in ERK1/2 activation, presumably through Ras/C-Raf/MEK1/2. On the other hand, Src/PYK2 transactivates EGFR. Such EGFR transactivation leads to activation of the MAP kinase/ERK1/2 cascade and parallelly to weak activation of the PI3K/Akt pathway. Solid arrows indicate signaling mechanisms that have been identified. Dashed arrows indicate that the precise mechanism associated with the CRF-mediated regulation of Ras by PI3K and ERK1/2 by PKC remains to be determined. Plus sign (+) means positive regulation, and minus sign (–) means negative regulation of the ERK pathway.
